COLGALT1 (Homo sapiens): relations recorded in Comparative Toxicogenomics Database
Pathway Commons computed the links between genes from records about chemicals. Many just mean that two genes share a chemical or a treatment in the cited papers.

COLGALT1 has its expression controlled by TP53 [PMID 19946333].
COLGALT1 is affected by 17beta-estradiol [PMID 31614463]; 2,4,6-tribromophenol [PMID 31675489]; 4,4'-sulfonyldiphenol [PMID 34186270]; Arsenic [PMID 25304211]; CGP 52608 [PMID 28238834]; N(alpha)-methyl-L-tryptophan [PMID 31054353]; aflatoxin B1 [PMID 30157460]; atrazine [PMID 22378314]; benzo[a]pyrene [PMID 32234424]; benzo[a]pyrene diol epoxide I [PMID 19150397]; benzo[e]pyrene [PMID 30157460]; bis(2-chloroethyl) sulfide [PMID 25102026]; bisphenol A [PMID 24988533, 25047013, 25181051, 30903817, 34186270]; butanal [PMID 26079696]; ivermectin [PMID 32959892]; methapyrilene [PMID 30157460]; paracetamol [PMID 29067470]; sodium arsenite [PMID 34032870]; sunitinib [PMID 31533062]; temozolomide [PMID 31758290]; tunicamycin [PMID 22378314].
COLGALT1 is in a complex with RORA.